Organism: Bradyrhizobium diazoefficiens (strain JCM 10833 / BCRC 13528 / IAM 13628 / NBRC 14792 / USDA 110)

Sub-pathway: ADP-L-glycero-beta-D-manno-heptose from D-glycero-beta-D-manno-heptose 7-phosphate
Step 1 of 4: Bifunctional protein HldE, gene hldE (bll5927), UniProt Q89HR3, EC 2.7.1.167, 2.7.7.70
  D-glycero-beta-D-manno-heptose 7-phosphate + ATP = D-glycero-beta-D-manno-heptose 1,7-bisphosphate + ADP + H(+) [RHEA:27473]
  D-glycero-beta-D-manno-heptose 1-phosphate + ATP + H(+) = ADP-D-glycero-beta-D-manno-heptose + diphosphate [RHEA:27465]
  Function: Catalyzes the phosphorylation of D-glycero-D-manno-heptose 7-phosphate at the C-1 position to selectively form D-glycero-beta-D-manno-heptose-1,7-bisphosphate.
  Function: Catalyzes the ADP transfer from ATP to D-glycero-beta-D-manno-heptose 1-phosphate, yielding ADP-D-glycero-beta-D-manno-heptose.
  Evidence for the pathway: by sequence model
Step 3 of 4: Bifunctional protein HldE, gene hldE (bll5927), UniProt Q89HR3, EC 2.7.1.167, 2.7.7.70
  D-glycero-beta-D-manno-heptose 7-phosphate + ATP = D-glycero-beta-D-manno-heptose 1,7-bisphosphate + ADP + H(+) [RHEA:27473]
  D-glycero-beta-D-manno-heptose 1-phosphate + ATP + H(+) = ADP-D-glycero-beta-D-manno-heptose + diphosphate [RHEA:27465]
  Function: Catalyzes the phosphorylation of D-glycero-D-manno-heptose 7-phosphate at the C-1 position to selectively form D-glycero-beta-D-manno-heptose-1,7-bisphosphate.
  Function: Catalyzes the ADP transfer from ATP to D-glycero-beta-D-manno-heptose 1-phosphate, yielding ADP-D-glycero-beta-D-manno-heptose.
  Evidence for the pathway: by sequence model

Pathway: ADP-L-glycero-beta-D-manno-heptose biosynthesis (nucleotide-sugar biosynthesis) in Bradyrhizobium diazoefficiens (strain JCM 10833 / BCRC 13528 / IAM 13628 / NBRC 14792 / USDA 110).
